Reaction catalysed:
- L-aspartyl-[protein] + 2-oxoglutarate + O2 = 3-hydroxy-L-aspartyl-[protein] + succinate + CO2
Rhea reactions: L-aspartyl-[protein] + 2-oxoglutarate + O2 = 3-hydroxy-L-aspartyl-[protein] + succinate + CO2 (RHEA:11508)
Cofactors recorded on its proteins: Fe cation (3)

Swiss-Prot proteins (3 in 3 organisms):
- Bos taurus (Bovine): ASPH (Q28056)
- Homo sapiens (Human): ASPH (Q12797)
- Mus musculus (Mouse): Asph (Q8BSY0)

This is EC 1.14.11.16, peptide-aspartate beta-dioxygenase.
Other names: aspartate beta-hydroxylase; aspartyl/asparaginyl beta-hydroxylase
Class: Oxidoreductases (EC 1.-.-.-) > Acting on paired donors, with incorporation or reduction of molecular oxygen. The oxygen incorporated need not be derived from O2 (EC 1.14.-.-) > With 2-oxoglutarate as one donor, and incorporation of one atom each of oxygen into both donors (EC 1.14.11.-)
Comments:
- Some vitamin K-dependent coagulation factors, as well as synthetic peptides based on the structure of the first epidermal growth factor domain of human coagulation factor IX or X, can act as acceptors.
